Reaction: 2 S-Adenosyl-L-methionine + 23S rRNA <-> 2 S-Adenosyl-L-homocysteine + 23S rRNA containing N6-dimethyladenine (SABIO-RK)
MetaNetX Reaction: MNXR132238

Bacillus subtilis: 23S rRNA (adenine2085-N6)-dimethyltransferase (EC 2.1.1.184), ermC' (P13956). Source: Mono- and dimethylating activities and kinetic studies of the ermC 23 S rRNA methyltransferase (PMID 2492520).
  - S-Adenosyl-L-methionine + 23S rRNA => 23S rRNA containing N6-dimethyladenine + S-Adenosyl-L-homocysteine; rate law Sequential; pH 7.5, 37 °C; concentration(S-Adenosyl-L-methionine) 1e-05 to 0.0002 M, concentration(unknown compound) 0 to 0.0002 mg/ml, Vmax 2.833e-14 mol/s, concentration(23S rRNA) 1e-07 to 4e-07 M, Km(S-Adenosyl-L-methionine) 1.41e-05 ± 1.1e-06 M, Kd(S-Adenosyl-L-methionine) 1.55e-05 M
  - 23S rRNA + S-Adenosyl-L-methionine => 23S rRNA containing N6-dimethyladenine + S-Adenosyl-L-homocysteine; rate law Sequential; pH 7.5, 37 °C; concentration(unknown compound) 0 to 0.0002 mg/ml, concentration(S-Adenosyl-L-methionine) 1e-05 to 0.0001 M, concentration(23S rRNA) 4e-08 to 9e-07 M, Km(23S rRNA) 4.35e-07 ± 5.8e-08 M, Vmax 3.833e-14 mol/s, Kd(23S rRNA) 5e-07 M
  - 23S rRNA + S-Adenosyl-L-methionine => 23S rRNA containing N6-dimethyladenine + S-Adenosyl-L-homocysteine; rate law Mixed product inhibition; pH 7.5, 37 °C; concentration(S-Adenosyl-L-methionine) 0.0001 M, Ki(S-Adenosyl-L-homocysteine) 6.9e-05 M, concentration(S-Adenosyl-L-homocysteine) 0 to 0.0001 M, concentration(23S rRNA) 5e-08 to 4e-07 M, concentration(unknown compound) 0 to 0.0002 mg/ml
  - 23S rRNA + S-Adenosyl-L-methionine => 23S rRNA containing N6-dimethyladenine + S-Adenosyl-L-homocysteine; rate law Competitive product inhibition; pH 7.5, 37 °C; concentration(23S rRNA) 5.4e-07 M, Ki(S-Adenosyl-L-homocysteine) 8.6e-05 M, concentration(S-Adenosyl-L-homocysteine) 0 to 0.00025 M, concentration(S-Adenosyl-L-methionine) 1e-05 to 0.0002 M, concentration(unknown compound) 0 to 0.0002 mg/ml
  - 23S rRNA + S-Adenosyl-L-methionine => S-Adenosyl-L-homocysteine + 23S rRNA containing N6-dimethyladenine; rate law Mixed product inhibition; pH 7.5, 37 °C; concentration(23S rRNA containing N6-dimethyladenine) 0 to 0.0002 M, concentration(unknown compound) 0 to 0.0002 mg/ml, Ki(23S rRNA containing N6-dimethyladenine) 1.28e-07 M, concentration(S-Adenosyl-L-methionine) 1e-05 to 0.0002 M, concentration(23S rRNA) 5.4e-07 M
  - S-Adenosyl-L-methionine + 23S rRNA => 23S rRNA containing N6-dimethyladenine + S-Adenosyl-L-homocysteine; rate law Competitive product inhibition; pH 7.5, 37 °C; concentration(23S rRNA) 5e-08 to 4e-07 M, concentration(23S rRNA containing N6-dimethyladenine) 0 to 0.0004 M, concentration(S-Adenosyl-L-methionine) 0.0001 M, Ki(23S rRNA containing N6-dimethyladenine) 3.6e-07 M, concentration(unknown compound) 0 to 0.0002 mg/ml